MNXR189794: 1-Phosphatidyl-1D-Myo-Inositol-3, 4-Bisphosphate 4-Phosphohydrolase

Reaction: 1-Phosphatidyl-1D-myo-inositol 3-phosphate (Homo sapiens) (MNXM1103806) + phosphate (MNXM9) = Phosphatidylinositol-3,4-bisphosphate (Homo sapiens) (MNXM1104261) + H2O (WATER)
Mass and charge balanced.
Compounds:
- 1-Phosphatidyl-1D-myo-inositol 3-phosphate (Homo sapiens) (MNXM1103806; biggM:pail3p_hs), C11H15O16P2*2, charge -3, SMILES [*]C(=O)OC[C@H](COP(=O)([O-])O[C@@H]1[C@H](O)[C@H](OP(=O)([O-])[O-])[C@@H](O)[C@H](O)[C@H]1O)OC([*])=O
- phosphate (MNXM9; chebi:43474), HO4P, charge -2, SMILES [H]OP(=O)([O-])[O-]
- Phosphatidylinositol-3,4-bisphosphate (Homo sapiens) (MNXM1104261; biggM:pail34p_hs), C11H14O19P3*2, charge -5, SMILES [*]C(=O)OC[C@H](COP(=O)([O-])O[C@H]1[C@H](O)[C@@H](O)[C@H](OP(=O)([O-])[O-])[C@@H](OP(=O)([O-])[O-])[C@H]1O)OC([*])=O
- H2O (WATER; mnx:WATER), H2O, charge 0, SMILES [H]O[H]

The same reaction in each source database:
- BiGG HMR_6549 (1-Phosphatidyl-1D-Myo-Inositol-3, 4-Bisphosphate 4-Phosphohydrolase): Phosphate + 1-Phosphatidyl-1D-myo-inositol 3-phosphate (Homo sapiens) = H2O H2O + Phosphatidylinositol-3,4-bisphosphate (Homo sapiens)
- BiGG PI34P4Pn (Phosphatidylinositol-3,4-bisphosphate 4-phosphatase, nuclear): Phosphate + 1-Phosphatidyl-1D-myo-inositol 3-phosphate (Homo sapiens) = H2O H2O + Phosphatidylinositol-3,4-bisphosphate (Homo sapiens)
